Reaction: Eicosa-2E,8Z,11Z,14Z,17Z-pentaenoyl-CoA + 4 H(+) + H2O = 3(S)-hydroxy-all-cis-8,11,14,17-eicosatetraenoyl-CoA
Mass and charge balanced.

The same reaction in each source database:
- BiGG: H2O H2O + Eicosa-2E,8Z,11Z,14Z,17Z-pentaenoyl-CoA = 3(S)-hydroxy-all-cis-8,11,14,17-eicosatetraenoyl-CoA

Names: RE3113

Source identifiers: BiGG RE3113C
MetaNetX MNXR103795
